Activity-dependent neuronal signalling and autism spectrum disorder
Activity-dependent neuronal signalling and autism spectrum disorder. Daniel H. Ebert, et al. Nature. ;493(7432):327-337. PMC3576027, F2

At the excitatory synapse, the cell adhesion molecules neurexin and neuroligin and structural proteins in the postsynaptic density, including Shank proteins, regulate, and are regulated by, neuronal activity-dependent signalling networks. The excitatory neurotransmitter glutamate binds NMDA receptors (NMDAR), AMPA receptors (AMPAR) and mGlu receptors (mGluRs). AMPA receptors mediate the fast excitatory neurotransmission. UBE3A degrades Arc, which regulates trafficking of AMPA receptors. During plasticity, activation of NMDA receptors triggers calcium-dependent signalling at the synapse, stimulating CaMKII and modifying AMPA receptor function and actin reorganization. Activation of mGluR triggers several signalling cascades, including the PI(3)K–AKT–mTOR pathway, the Ras–MAPK pathway, and PLC to regulate mRNA translation. FMRP inhibits mRNA translation, and mGluR signalling can regulate FMRP activity. Growth factors, including BDNF, whose expression is induced by neuronal activity, bind receptor tyrosine kinases (including TrkB) that activate multiple signalling pathways, including the PI(3)K–AKT pathway. The PI(3)K–AKT pathway when activated leads to phosphorylation of the TSC1–TSC2 complex to control mTOR activity. Mutations in neurexins, neuroligins, SHANK, GKAP, UBE3A, FMRP and TSC1–TSC2 are associated with ASD.

Automatic matches of the figure's words to Homo sapiens gene names (unchecked): BDNF, TSC2, ARC, TSC1, MTOR, UBE3A
Automatic matches of the figure's words to Mus musculus gene names (unchecked): Bdnf, Tsc2, Arc, Tsc1, Mtor, Ube3a
